Candidate Homo sapiens genes, from OCR of the figure and alias matching: IL12A, CXCL10, IL12B

Caption: In summary, basal IP-10 secretion is induced by monocyte-epithelial cell interactions, with a presence of lymphocytes, most likely to provide a source of IFN-γ. The interaction of monocytes and lung epithelial cells are made by direct cell-cell contact. (A). Addition of recombinant IFN-γ induces strong IP-10 secretion in co-cultures even in absence of lymphocytes. Moreover, a secreted factor from lung epithelial cells augments the IFN-γ mediated secretion of IP-10 from monocytes (B). Addition of recombinant IL-12 induces IFN-γ independent IP-10 secretion in Calu-3/PBMC co-cultures which cannot be blocked by IFN-γ antibodies. Moreover, no detectable IFN-γ is present and Calu-3 cells secrete a factor which augments IP-10 secretion from monocytes in response to IL-12 (C). Addition of recombinant IL-12 induces IP-10 secretion both by inducing IFN-γ secretion from lymphocytes and by an IFN-γ independent pathway, which cannot be blocked by IFN-γ antibodies (D).
Paper: The role of IFN-γ in regulation of IFN-γ-inducible protein 10 (IP-10) expression in lung epithelial cell and peripheral blood mononuclear cell co-cultures. Maria Torvinen, et al. Respir Res. 2007;8(1):80-80. PMC2174934, F8
Pathway figure: In summary, basal IP-10 secretion is induced by monocyte-epithelial cell interactions, with a presence of lymphocytes, most likely to provide a source of IFNG
